Pathway figure: An outline of the biosynthesis and reactions of ascorbate in plants covered in this Special Issue
Paper: Ascorbic acid metabolism and functions. Patricia L Conklin, et al. J Exp Bot. 2024 May 03;75(9). PMC11066792, F1
Candidate Homo sapiens genes, from OCR of the figure and alias matching: SEMA6A, TNFSF14, LYSET, NT5C2, DECR1, APEX1, MIOX

Caption: An outline of the biosynthesis and reactions of ascorbate in plants covered in this Special Issue. The diagram illustrates the d-mannose/l-galactose biosynthetic pathway and the proposed main flux controlling step (GDP-l-galactose phosphorylase). Uronic acids can be converted to ascorbate if made available by feeding or by overexpression of relevant enzymes, and d-galacturonate derived from pectin breakdown could provide a minor route in wild-type plants. The green box includes the biochemical reactions of ascorbate enabling it to act as an antioxidant/radical scavenger, enzyme substrate (VDE), enzyme cofactor (myrosinase), or a chaperone preventing inactivation by overoxidation of active site Fe in 2-ODDs. The primary oxidation product, monodehydroascorbate, is a relatively stable radical which is regenerated to ascorbate or disproportionates to dehydroascorbate (DHA). Ascorbate is regenerated from DHA in the ascorbate–glutathione cycle (blue box) which links ascorbate to the wider thiol system. Other ascorbate-derived compounds are shown. Proteins and small molecules can be (dehydro)ascorbylated, but little is known about these products. Abbreviations: AO, ascorbate oxidase; APX, ascorbate peroxidase; DHAR, dehydroascorbate reductase; l-GalDH, l-galactose dehydrogenase; l-GalLDH, l-galactono-1,4-lactone dehydrogenase; d-GalUR, galacturonate reductase; GME, GDP-mannose-3’,5’-epimerase; GMP, GDP-mannose pyrophosphorylase; GPP, l-galactose 1-P phosphatase; GR, glutathione reductase; GSSG, oxidized glutathione; MDHAR, monodehydroascorbate reductase; MIOX, myo-inositol oxygenase; 2-ODD, 2-oxoglutarate-dependent dioxygenase; VDE, violaxanthin de-epoxidase
